Reaction: 5-(2'-Formylethyl)-4,6-dihydroxypicolinate + NADP+ + H2O <=> 5-(2'-Carboxyethyl)-4,6-dihydroxypicolinate + NADPH + H+
KEGG reaction R04917

Equation:
5-(2'-Formylethyl)-4,6-dihydroxypicolinate + NADP+ + H2O <=> 5-(2'-Carboxyethyl)-4,6-dihydroxypicolinate + NADPH + H+

Compounds:
- H2O (C00001, H2O)
- NADPH (C00005, C21H30N7O17P3)
- NADP+ (C00006, C21H29N7O17P3)
- H+ (C00080, H)
- 5-(2'-Formylethyl)-4,6-dihydroxypicolinate (C05654, C9H9NO5)
- 5-(2'-Carboxyethyl)-4,6-dihydroxypicolinate (C05655, C9H9NO6)

Substrate-product pairs:
- NADPH / NADP+ (RC00001)
- 5-(2'-Formylethyl)-4,6-dihydroxypicolinate / 5-(2'-Carboxyethyl)-4,6-dihydroxypicolinate (RC00080)

Pathways:
- Tryptophan metabolism (map00380)

Enzymes:
- (EC 1.2.1.-)

Comment:
- see R04916 (NADH)
